Candidate Homo sapiens genes, from OCR of the figure and alias matching: IL1B, IL10, IL4

Caption: NaF can induce the renal inflammatory responses by increasing the NO and PGE2 contents, iNOS activities and mRNA expression levels as well as the COX-2, TNF-α, IL-1β, IL-6 and IL-8 mRNA and protein expression levels via the activation of NF-κB signaling pathway, and reducing the mRNA and protein expression levels of IL-4 and IL-10. The activation of NF-κB signaling pathway and reduction of anti-inflammatory mediator expression are the potential mechanisms of NaF-induced renal inflammatory responses.
Paper: Sodium fluoride induces renal inflammatory responses by activating NF-κB signaling pathway and reducing anti-inflammatory cytokine expression in mice. Qin Luo, et al. Oncotarget. 2017 Oct 6;8(46):80192-80207. PMC5655190, F14
Pathway figure: Sodium fluoride induces renal inflammatory responses by activating NFKB signaling pathway and reducing anti-inflammatory cytokine expression in mice
